Organism: Homo sapiens

Ligands in cell-cell communication lists:
- Calcium: listed by MEBOCOST; metabolite channel
- GJB2 (Gap junction beta-2 protein): listed by NicheNet v2
- [this receptor] (Gap junction beta-6 protein): listed by NeuronChatDB; Gap junction protein
- Octanol: listed by MetaLinksDB; metabolite inhibition

Receptor: GJB6
Protein name: Gap junction beta-6 protein